Caption: Critical steps of SARS-CoV-2 infection involving lipid homeostasis. Some key steps of SARS-CoV-2 infection, ranging from the virus life cycle to the inflammatory response, can be affected by targeting the mevalonate pathway, making it a potential therapeutic target to counteract COVID-19.S, Spike protein; M, Membrane proteins; E, Envelope protein; N, Nucleocapsid protein; ER, Endoplasmic reticulum; DMVs, Double Membrane vesicles; CVDs, Cardiovascular diseases.
Paper: Lipid homeostasis and mevalonate pathway in COVID-19: Basic concepts and potential therapeutic targets. Maria Chiara Proto, et al. Prog Lipid Res. 2021 Apr 26 ;82:101099-101099. PMC8074527, F3
Pathway figure: Critical steps of SARS-CoV-2 infection involving lipid homeostasis
